Regulon: NtrC regulon
Species: Vibrio cholerae O1 biovar eltor str. N16961
Database: RegPrecise 3
Biological process: Nitrogen assimilation
Effector: Phosphorylated NtrB, signal histidine kinase
Regulator family: Fis
Regulator locus tag: VC2749
Regulog: NtrC - Vibrionales
Regulator type: Transcription factor
Regulation mode: activator (repressor)
Size: 4 genes in 3 operons
Method: comparative genomics reconstruction; positions are relative to the first gene's start codon

Regulated operons:
Operon glnK
  Site: TGCACCGAATCGGTGCA at -108 (score 5.4)
  glnK (VC0606): Nitrogen regulatory protein P-II
Operon ntrB-ntrC
  Site: TGCACCAATTTTGTGCA at -50 (score 5.5)
  ntrB (VC2748): Nitrogen regulation protein NR(II) (EC 2.7.3.-)
  ntrC (VC2749): Nitrogen regulation protein NR(I), Fis family
Operon glnA
  Site: CGCACCATGATAGTGCA at -222 (score 5.5)
  glnA (VC2746): Glutamine synthetase type I (EC 6.3.1.2)
